Reaction: NADP(+) + Prostaglandin F2alpha = prostaglandin E2 + NADPH
Not balanced or not checked.
Compounds:
- NADP(+) (MNXM5; chebi:58349), C21H25N7O17P3, charge -3, SMILES NC(=O)C1=CC=C[N+]([C@@H]2O[C@H](COP(=O)([O-])OP(=O)([O-])OC[C@H]3O[C@@H](N4C=NC5=C4N=CN=C5N)[C@H](OP(=O)([O-])[O-])[C@@H]3O)[C@@H](O)[C@H]2O)=C1
- Prostaglandin F2alpha (MNXM680832; seedM:cpd29836)
- prostaglandin E2 (MNXM661; chebi:606564), C20H31O5, charge -1, SMILES CCCCC[C@H](O)/C=C/[C@H]1[C@H](O)CC(=O)[C@@H]1C/C=C\CCCC(=O)[O-]
- NADPH (MNXM738702; chebi:57783), C21H26N7O17P3, charge -4, SMILES NC(=O)C1=CN([C@@H]2O[C@H](COP(=O)([O-])OP(=O)([O-])OC[C@H]3O[C@@H](N4C=NC5=C4N=CN=C5N)[C@H](OP(=O)([O-])[O-])[C@@H]3O)[C@@H](O)[C@H]2O)C=CC1

The same reaction in each source database:
- ModelSEED: NADPH + H+ + Dinoprostone = NADP + Prostaglandin F2alpha

Names: short-chain dehydrogenase/reductase (SDR) family protein; R_R02581_c; carbonyl reductase (NADPH)
EC numbers: 1.1.1.184 (carbonyl reductase (NADPH))
Source identifiers: ModelSEED rxn31369
MetaNetX MNXR179760
